MHY966
Mus musculus, Comparative Toxicogenomics Database, MeSH C580737

Interactions in context:
- MHY966 binds to and results in increased activity of PPARA protein (PMID 24130794)
- MHY966 binds to and results in increased activity of PPARG protein (PMID 24130794)
